One subsystem of Haecon_GEMv05, a genome-scale metabolic model of Haemonchus contortus: 115 reactions and 156 genes.

1. cocaine benzoylhydrolase, EC 3.1.1.1, 3.1.1.84, 3.1.1.56
   cocaine + H2O => benzoate + ecgonine-methyl ester + H+  (cytosol)
   Genes: V3C99_002470 or V3C99_002471 or V3C99_014417

2. cocaine benzoylhydrolase, EC 3.1.1.84
   cocaine + H2O => benzoate + ecgonine-methyl ester + H+  (endoplasmic reticulum)
   Genes: V3C99_002471

3. MAR08648, EC 3.1.1.3
   ecgonine-methyl ester + H2O => ecgonine + H+ + methanol  (endoplasmic reticulum)
   Genes: V3C99_017615

4. MAR01404
   8-peroxy-docosahexaenoate + H+ <=> DHA + O2-  (cytosol)
   Evidence: PMID 10694406

5. MAR01403
   7-peroxy-docosahexaenoate + H+ <=> DHA + O2-  (cytosol)
   Evidence: PMID 10694406

6. MAR01405
   DHA + O2- => 10-peroxy-docosahexaenoate + H+  (cytosol)
   Evidence: PMID 10694406

7. MAR01415
   10-peroxy-docosahexaenoate + ascorbate + O2 => 14-hydroperoxy-H4-neuroprostane + monodehydroascorbate  (cytosol)
   Evidence: PMID 12088281, 10694406

8. MAR01428
   14-hydroperoxy-H4-neuroprostane + ascorbate <=> 14-hydroxy-E4-neuroprostane + dehydroascorbic acid + H2O  (cytosol)
   Evidence: PMID 12088281, 10694406

9. MAR01420
   7-hydroperoxy-H4-neuroprostane + ascorbate <=> 7-hydroxy-E4-neuroprostane + dehydroascorbic acid + H2O  (cytosol)
   Evidence: PMID 10694406, 12088281

10. MAR01421
   7-hydroperoxy-H4-neuroprostane + ascorbate <=> 7-hydroxy-D4-neuroprostane + dehydroascorbic acid + H2O  (cytosol)
   Evidence: PMID 12088281, 10694406

11. MAR01422
   10-hydroperoxy-H4-neuroprostane + ascorbate <=> 10-hydroxy-E4-neuroprostane + dehydroascorbic acid + H2O  (cytosol)
   Evidence: PMID 12088281, 10694406

12. MAR01423
   10-hydroperoxy-H4-neuroprostane + ascorbate <=> 10-hydroxy-D4-neuroprostane + dehydroascorbic acid + H2O  (cytosol)
   Evidence: PMID 12088281, 10694406

13. MAR01424
   11-hydroperoxy-H4-neuroprostane + ascorbate <=> 11-hydroxy-E4-neuroprostane + dehydroascorbic acid + H2O  (cytosol)
   Evidence: PMID 10694406, 12088281

14. MAR01425
   11-hydroperoxy-H4-neuroprostane + ascorbate <=> 11-hydroxy-D4-neuroprostane + dehydroascorbic acid + H2O  (cytosol)
   Evidence: PMID 12088281, 10694406

15. MAR01426
   13-hydroperoxy-H4-neuroprostane + ascorbate <=> 13-hydroxy-E4-neuroprostane + dehydroascorbic acid + H2O  (cytosol)
   Evidence: PMID 12088281, 10694406

16. MAR01429
   14-hydroperoxy-H4-neuroprostane + ascorbate <=> 14-hydroxy-D4-neuroprostane + dehydroascorbic acid + H2O  (cytosol)
   Evidence: PMID 12088281, 10694406

17. MAR01432
   20-hydroperoxy-H4-neuroprostane + ascorbate <=> 20-hydroxy-D4-neuroprostane + dehydroascorbic acid + H2O  (cytosol)
   Evidence: PMID 12088281, 10694406

18. MAR01433
   20-hydroperoxy-H4-neuroprostane + ascorbate <=> 20-hydroxy-E4-neuroprostane + dehydroascorbic acid + H2O  (cytosol)
   Evidence: PMID 12088281, 10694406

19. MAR01406
   11-peroxy-docosahexaenoate + H+ <=> DHA + O2-  (cytosol)
   Evidence: PMID 10694406

20. MAR01407
   14-peroxy-docosahexaenoate + H+ <=> DHA + O2-  (cytosol)
   Evidence: PMID 10694406

21. MAR01408
   16-peroxy-docosahexaenoate + H+ <=> DHA + O2-  (cytosol)
   Evidence: PMID 10694406

22. MAR01409
   17-peroxy-docosahexaenoate + H+ <=> DHA + O2-  (cytosol)
   Evidence: PMID 10694406

23. MAR01410
   2 DHA + 3 O2 => 11-peroxy-docosahexaenoate + 4-hydroperoxy-H4-neuroprostane + H+  (cytosol)
   Evidence: PMID 12088281, 10694406

24. MAR01418
   4-hydroperoxy-H4-neuroprostane + 2 H+ <=> 4-hydroxy-D4-neuroprostane + H2O  (cytosol)
   Evidence: PMID 12088281, 10694406

25. MAR01419
   4-hydroperoxy-H4-neuroprostane + 2 H+ <=> 4-hydroxy-E4-neuroprostane + H2O  (cytosol)
   Evidence: PMID 12088281, 10694406

26. MAR01411
   2 DHA + 3 O2 => 11-peroxy-docosahexaenoate + 7-hydroperoxy-H4-neuroprostane + H+  (cytosol)
   Evidence: PMID 12088281, 10694406

27. MAR01412
   2 DHA + 3 O2 => 10-hydroperoxy-H4-neuroprostane + 14-peroxy-docosahexaenoate + H+  (cytosol)
   Evidence: PMID 12088281, 10694406

28. MAR01413
   2 DHA + 3 O2 => 11-hydroperoxy-H4-neuroprostane + 7-peroxy-docosahexaenoate + H+  (cytosol)
   Evidence: PMID 12088281, 10694406

29. MAR01414
   2 DHA + 3 O2 => 13-hydroperoxy-H4-neuroprostane + 17-peroxy-docosahexaenoate + H+  (cytosol)
   Evidence: PMID 12088281, 10694406

30. MAR01427
   13-hydroperoxy-H4-neuroprostane + 2 H+ <=> 13-hydroxy-D4-neuroprostane + H2O  (cytosol)
   Evidence: PMID 12088281, 10694406

31. MAR01416
   2 DHA + 3 O2 => 14-peroxy-docosahexaenoate + 17-hydroperoxy-H4-neuroprostane + H+  (cytosol)
   Evidence: PMID 12088281, 10694406

32. MAR01430
   17-hydroperoxy-H4-neuroprostane + 2 H+ <=> 17-hydroxy-E4-neuroprostane + H2O  (cytosol)
   Evidence: PMID 12088281, 10694406

33. MAR01431
   17-hydroperoxy-H4-neuroprostane + 2 H+ <=> 17-hydroxy-D4-neuroprostane + H2O  (cytosol)
   Evidence: PMID 12088281, 10694406

34. MAR01417
   2 DHA + 3 O2 => 16-peroxy-docosahexaenoate + 20-hydroperoxy-H4-neuroprostane + H+  (cytosol)
   Evidence: PMID 12088281, 10694406

35. MAR09466, EC 2.7.1.-
   1-deoxy-1-(N6-lysino)-D-fructose + ATP <=> ADP + fructoselysine-3-phosphate + H+  (cytosol)
   Genes: V3C99_007477 or V3C99_008847
   Evidence: PMID 11016445

36. MAR09467, EC 2.7.1.-
   ADP + fructoseglycine-ketone-3-phosphate + H+ <=> ATP + fructoseglycine  (cytosol)
   Genes: V3C99_007477 or V3C99_008847
   Evidence: PMID 11016445

37. L-iditol:NAD+ 2-oxidoreductase, EC 1.1.1.14
   H+ + L-sorbose + NADH <=> L-iditol + NAD+  (cytosol)
   Genes: V3C99_016930
   Evidence: PMID 6870831

38. MAR09473, EC 3.4.17.1, 3.4.17.5
   H2O + neuromedin N => leucine + neuromedin N(1-4)  (cytosol)
   Genes: V3C99_003539 or V3C99_003985
   Evidence: PMID 1309362

39. MAR09477, EC 3.4.15.1
   H2O + N-acetyl-seryl-aspartyl-lysyl-proline => lysyl-proline + N-acetyl-seryl-aspartate  (cytosol)
   Genes: V3C99_017307
   Evidence: PMID 11244003

40. MAR09478, EC 3.4.15.-
   beta-casomorphin + H2O => beta-casomorphin (1-6) + isoleucine  (cytosol)
   Genes: V3C99_017307
   Evidence: PMID 10969042, 11815627

41. MAR09479, EC 3.4.15.-
   H2O + neocasomorphin => isoleucine + neocasomorphin (1-5)  (cytosol)
   Genes: V3C99_017307
   Evidence: PMID 10969042, 11815627

42. MAR09480, EC 3.4.15.-
   apelin-13 + H2O => apelin-(1-12) + phenylalanine  (cytosol)
   Genes: V3C99_017307
   Evidence: PMID 11815627, 10969042, 11384769

43. MAR09481, EC 3.4.21.39
   2 H2O + kinetensin => kinetensin 1-7 + leucine + phenylalanine  (cytosol)
   Genes: V3C99_002654
   Evidence: PMID 1800960

44. MAR09482, EC 3.4.17.1, 3.4.17.5
   H2O + kinetensin => kinetensin 1-8 + leucine  (cytosol)
   Genes: V3C99_003539 or V3C99_003985
   Evidence: PMID 1800960

45. MAR09483, EC 3.4.21.59
   2 H2O + kinetensin => kinetensin 1-3 + kinetensin 4-8 + leucine  (extracellular)
   Genes: V3C99_002654
   Evidence: PMID 1800960

46. P1,P4-bis(5'-guanosyl)-tetraphosphate guanylylhydrolase, EC 3.6.1.17
   H2O + P1,P4-bis(5-guanosyl)-tetraphosphate => GMP + GTP + 2 H+  (cytosol)
   Genes: V3C99_009208

47. NAD+:poly(adenosine diphosphate D-ribose)ADP-D-ribosyltransferase, EC 2.4.2.30
   (ADP-D-ribosyl)n+1-acceptor + NAD+ <=> (ADP-D-ribosyl)n-acceptor + H+ + nicotinamide  (cytosol)
   Genes: V3C99_015302

48. Ubiquitin-C-terminal-thiolester hydrolase, EC 3.1.2.15
   H2O + ubiquitin C terminal thiolester => H+ + thiol + ubiquitin  (cytosol)
   Genes: V3C99_000785 or V3C99_003223 or V3C99_005874 or V3C99_009138 or V3C99_017207

49. MAR09491, EC 6.3.2.19
   [protein]-L-lysine + ATP + ubiquitin => [protein]-N-ubiquityllysine + AMP + PPi  (cytosol)
   Genes: V3C99_000123 or V3C99_000156 or V3C99_000580 or V3C99_001249 or V3C99_001850 or V3C99_002064 or V3C99_002337 or V3C99_002448 or V3C99_002542 or V3C99_003065 or V3C99_003577 or V3C99_003597 or V3C99_003715 or V3C99_004044 or V3C99_004117 or V3C99_004992 or V3C99_005056 or V3C99_005160 or V3C99_005516 or V3C99_006057 or V3C99_006170 or V3C99_006325 or V3C99_006388 or V3C99_006553 or V3C99_006613 or V3C99_006615 or V3C99_007090 or V3C99_007162 or V3C99_007605 or V3C99_008572 or V3C99_008800 or V3C99_009399 or V3C99_010325 or V3C99_010886 or V3C99_011646 or V3C99_012793 or V3C99_013070 or V3C99_013632 or V3C99_016089 or V3C99_016168 or V3C99_016398

50. Peptidylproline cis-trans-isomerase, EC 5.2.1.8
   peptidylproline-(omega=0) <=> peptidylproline-(omega=180)  (cytosol)
   Genes: (V3C99_007437 and V3C99_008746 and V3C99_010186 and V3C99_012929) or V3C99_003218 or V3C99_004346 or V3C99_006211 or V3C99_009160 or V3C99_010197 or V3C99_010446 or V3C99_010856 or V3C99_011481 or V3C99_013029 or V3C99_013659 or V3C99_014162

51. [Myosin-light-chain]-phosphate phosphohydrolase, EC 3.1.3.53
   [myosin light chain]-phosphate + H2O => [myosin light chain] + H+ + Pi  (cytosol)

52. Acetyl-CoA:histone acetyltransferase, EC 2.3.1.48
   CoA + H+ + histone-N6-acetyl-L-lysine <=> acetyl-CoA + histone-L-lysine  (cytosol)
   Genes: V3C99_001014 or V3C99_002040 or V3C99_003014 or V3C99_010406 or V3C99_012047

53. S-palmitoylprotein hydrolase, EC 3.1.2.22
   H2O + S-palmitoylprotein => [protein]-L-cysteine + H+ + palmitate  (cytosol)
   Genes: V3C99_003195 or V3C99_003238

54. DNA-6-O-methylguanine:protein-L-cysteine S-methyltransferase, EC 2.1.1.63
   [protein]-L-cysteine + DNA containing 6-O-methylguanine => [protein]-S-methyl-L-cysteine + DNA containing guanine  (cytosol)
   Genes: V3C99_009320
   Evidence: PMID 34982531

55. NADPH:ferricytochrome oxidoreductase, EC 1.6.2.4
   2 ferrocytochrome C + H+ + NADP+ <=> 2 ferricytochrome C + NADPH  (cytosol)
   Genes: V3C99_002680

56. MAR09502, EC 3.4.21.26
   H2O + oxytocin => glycinamide + H+ + oxytocin 1-8  (cytosol)
   Genes: V3C99_017691

57. ATP:rhodopsin phosphotransferase, EC 2.7.11.14
   ATP + rhodopsin => ADP + phosphorhodopsin  (cytosol)
   Genes: V3C99_018421

58. Polynucleotide 3'-phosphohydrolase, EC 3.1.3.32
   3-phosphopolynucleotide + H2O => Pi + polynucleotide  (cytosol)
   Genes: V3C99_009003

59. 5'-Phosphopolynucleotide 5'-phosphohydrolase, EC 3.1.3.33
   5-phosphopolynucleotide + H2O => Pi + polynucleotide  (cytosol)
   Genes: V3C99_015246

60. GTP:mRNA guanylyltransferase, EC 2.7.7.50
   (5)ppPur-mRNA + GTP => G(5)pppR-RNA + PPi  (cytosol)
   Genes: V3C99_015246

61. S-adenosyl-L-methionine:mRNA (guanine-N7-)-methyltransferase, EC 2.1.1.56
   G(5)pppR-RNA + SAM <=> m7G(5')pppR-RNA + SAH  (cytosol)
   Genes: V3C99_003146

62. S-adenosyl-L-methionine:5-(N7-methyl 5-triphosphoguanosine)-(purine-ribonucleotide)-[mRNA] 2-O-methyltransferase, EC 2.1.1.57
   H+ + m7G(5')pppRm-RNA (mRNA containing a 2'-O-methylpurine cap) + SAH <=> m7G(5')pppR-RNA + SAM  (cytosol)
   Genes: V3C99_013086

63. Tetradecanoyl-CoA:glycylpeptide N-tetradecanoyltransferase, EC 2.3.1.97
   CoA + N-tetradecanoylglycylpeptide <=> glycylpeptide + myristoyl-CoA  (cytosol)
   Genes: V3C99_002024

64. Nomega,Nomega'-dimethyl-L-arginine dimethylamidohydrolase, EC 3.5.3.18
   H2O + NG,NG-dimethyl-L-arginine => citrulline + dimethylamine  (cytosol)
   Genes: V3C99_017328

65. N,N,N-trimethylamine,NADPH:oxygen oxidoreductase (N-oxide-forming), EC 1.14.13.8
   NADPH + O2 + trimethylamine => H2O + NADP+ + trimethylamine-N-oxide  (cytosol)
   Genes: V3C99_005731 or V3C99_008333

66. ATP:[pyruvate dehydrogenase (lipoamide)] phosphotransferase, EC 2.7.11.2
   [pyruvate dehydrogenase (acetyl transferring)] + ATP => [pyruvate dehydrogenase (acetyl transferring)]-phosphate + ADP + H+  (cytosol)
   Genes: V3C99_002895

67. tRNA-guanosine34:queuine tRNA-D-ribosyltransferase, EC 2.4.2.29
   guanine + tRNA-queuine <=> queuine + tRNA-guanine  (cytosol)
   Genes: V3C99_009366

68. S-Adenosyl-L-methionine:tRNA guanine N2-methyltransferase, EC 2.1.1.214, 2.1.1.215, 2.1.1.216
   H+ + SAH + tRNA containing N2-methylguanine <=> SAM + tRNA-guanine  (cytosol)
   Genes: V3C99_008878 or V3C99_015968

69. S-adenosyl-L-methionine:tRNA 5-methylaminomethyl-2-thiouridine methyltransferase, EC 2.8.1.-
   H+ + SAH + tRNA containing 5-methylaminomethyl-2-thiouridylate <=> SAM + tRNA containing 5-aminomethyl-2-thiouridine  (cytosol)
   Genes: V3C99_010071

70. Aminoacyl-tRNA aminoacylhydrolase, EC 3.1.1.29
   H2O + N-substituted aminoacyl tRNA => N-substituted amino acid + tRNA  (cytosol)
   Genes: V3C99_003049

71. delta2-isopentenyl-diphosphate:tRNA isopentenyltransferase, EC 2.5.1.75
   dimethylallyl-PP + tRNA => PPi + tRNA containing 6-isopentenyladenosine  (cytosol)
   Genes: V3C99_002301

72. tRNA-uridine uracilmutase, EC 5.4.99.12
   tRNA-pseudouridine <=> tRNA-uridine  (cytosol)
   Genes: V3C99_009671

73. ATP:beta-adrenergic-receptor phosphotransferase, EC 2.7.11.15
   [beta-adrenergic-receptor] + ATP + H+ => ADP + phospho-[beta adrenergic receptor]  (cytosol)
   Genes: V3C99_001303

74. N4-(beta-N-Acetyl-D-glucosaminyl)-L-asparagine amidohydrolase, EC 3.5.1.26
   H2O + N4-(acetyl-beta-D-glucosaminyl)asparagine => aspartate + H+ + N-acetyl-beta-D-glucosaminylamine  (cytosol)
   Genes: V3C99_005617

75. Peptide-L-aspartate,2-oxoglutarate:oxygen oxidoreductase (3-hydroxylating), EC 1.14.11.16
   AKG + O2 + peptide-L-aspartate => CO2 + peptide-3-hydroxy-L-aspartate + succinate  (cytosol)
   Genes: V3C99_002827 or V3C99_017153

76. Indole-3-acetamide amidohydrolase, EC 3.5.1.4
   (indol-3-yl)acetamide + H2O => H+ + indoleacetate + NH3  (cytosol)
   Genes: V3C99_003194 or V3C99_003314 or V3C99_003315

77. sn-Glycero-3-phospho-1-inositol inositolphosphohydrolase, EC 3.1.4.43
   H2O + sn-glycero-3-phospho-1-inositol => glycerol + H+ + inositol-1-phosphate  (cytosol)
   Genes: V3C99_000152 or V3C99_000153

78. 1-(sn-glycero-3-phospho)-1D-myo-inositol glycerophosphohydrolase, EC 3.1.4.44
   H2O + sn-glycero-3-phospho-1-inositol => H+ + inositol + sn-glycerol-3-phosphate  (cytosol)
   Genes: V3C99_000022

79. L-arginyl-tRNA(Arg):protein arginyltransferase, EC 2.3.2.8
   H+ + L-arginyl-protein + tRNA(arg) <=> [protein] + L-arginyl-tRNA(arg)  (cytosol)
   Genes: V3C99_004839 or V3C99_005146

80. L-Glutaminyl-peptide gamma-gluramyltransferase (cyclizing), EC 2.3.2.5
   L-glutaminyl-peptide => 5-oxoprolyl-peptide + NH3  (cytosol)
   Genes: V3C99_014667

81. RNA-3'-phosphate:RNA ligase (cyclizing, AMP-forming), EC 6.5.1.4
   ATP + RNA-3-terminal-phosphate => AMP + PPi + RNA-terminal-2,3-cyclic-phosphate  (cytosol)
   Genes: V3C99_011160

82. S-Adenosyl-L-methionine:2-(3-carboxy-3-aminopropyl)-L-histidine methyltransferase, EC 2.1.1.98
   H+ + peptide-2-[3-carboxy-3-(methylammonio)propyl]-L-histidine + SAH <=> peptide-2-(3-carboxy-3-aminopropyl)-L-histidine + SAM  (cytosol)
   Genes: V3C99_011273

83. [methionine synthase]-methylcob(I)alamin,S-adenosylhomocysteine:NADP+ oxidoreductase, EC 1.16.1.8
   2 [methionine synthase]-cob(II)alamin + NADPH + 2 SAM <=> 2 [methionine synthase]-methylcob(I)alamin + H+ + NADP+ + 2 SAH  (cytosol)
   Genes: V3C99_012834

84. diphospho-myo-inositol-polyphosphate diphosphohydrolase, EC 3.6.1.52
   diphospho-myo-inositol-polyphosphate + H2O => H+ + myo-inositol-polyphosphate + Pi  (cytosol)
   Genes: V3C99_005914

85. MAR09553, EC 1.14.11.4
   AKG + O2 + procollagen-L-lysine => CO2 + procollagen-5-hydroxy-L-lysine + succinate  (cytosol)
   Genes: V3C99_013298

86. (5R)-5-phosphooxy-L-lysine phosphate-lyase (deaminating, EC 4.2.3.134
   H2O + 5-Phosphonooxy-L-lysine => 2-aminoadipate 6-semialdehyde + H+ + NH3 + Pi  (cytosol)
   Genes: V3C99_007180

87. MAR09556, EC 3.2.1.23
   H2O + lactose-6-phosphate => lactose + Pi  (extracellular)
   Genes: V3C99_008085 and V3C99_017083
   Evidence: PMID 3109378

88. N-acetyl-L-glutamate-5-semialdehyde:NADP+ 5-oxidoreductase (phosphrylating), EC 1.2.1.41
   H+ + N-acetyl-L-glutamate-5-phosphate + NADPH => N-acetyl-L-glutamate 5-semialdehyde + NADP+ + Pi  (mitochondria)
   Genes: V3C99_017838

89. 2-phosphoglycolate phosphohydrolase, EC 3.1.3.18
   2-phosphoglycolate + H2O => glycolate + Pi  (cytosol)
   Genes: V3C99_016270 or V3C99_016271

90. CTP:choline-phosphate cytidylyltransferase, EC 2.7.7.15
   CTP + H+ + N-trimethyl-2-aminoethylphosphonate => CMP-N-trimethyl-2-aminoethylphosphonate + PPi  (cytosol)
   Genes: V3C99_005448

91. CTP:ethanolamine-phosphate cytidylyltransferase, EC 2.7.7.14
   2-aminoethylphosphonate + CTP + H+ => CMP-2-aminoethylphosphonate + PPi  (cytosol)
   Genes: V3C99_017156

92. Aldehyde:NAD+ oxidoreductase, EC 1.2.1.3
   H2O + NAD+ + perillyl aldehyde => 2 H+ + NADH + perillic acid  (cytosol)
   Genes: V3C99_001141 or V3C99_001712 or V3C99_013685 or V3C99_013686

93. Aldehyde:NAD+ oxidoreductase, EC 1.2.1.4, 1.2.1.5
   H2O + NAD+ + perillyl aldehyde => 2 H+ + NADH + perillic acid  (mitochondria)
   Genes: V3C99_001712 or V3C99_013685 or V3C99_013686

94. trans-2-Methyl-5-isopropylhexa-2,5-dienoyl-CoA hydro-lyase, EC 4.2.1.18
   H2O + trans-2-methyl-5-isopropylhexa-2,5-dienoyl-CoA => 3-hydroxy-2,6-dimethyl-5-methylene-heptanoyl-CoA  (mitochondria)
   Genes: V3C99_008624

95. trans-2-Methyl-5-isopropylhexa-2,5-dienoyl-CoA hydro-lyase, EC 5.3.3.-, 5.3.3.8
   H2O + trans-2-methyl-5-isopropylhexa-2,5-dienoyl-CoA => 3-hydroxy-2,6-dimethyl-5-methylene-heptanoyl-CoA  (peroxisome)
   Genes: V3C99_011883

96. 3-hydroxy-2,6-dimethyl-5-methylene-heptanoyl-CoA hydro-lyase, EC 4.2.1.18
   cis-2-methyl-5-isopropylhexa-2,5-dienoyl-CoA + H2O => 3-hydroxy-2,6-dimethyl-5-methylene-heptanoyl-CoA  (mitochondria)
   Genes: V3C99_008624

97. 3-hydroxy-2,6-dimethyl-5-methylene-heptanoyl-CoA hydro-lyase
   cis-2-methyl-5-isopropylhexa-2,5-dienoyl-CoA + H2O => 3-hydroxy-2,6-dimethyl-5-methylene-heptanoyl-CoA  (peroxisome)
   Genes: V3C99_011883

98. P1,P4-bis(5'-adenosyl)-tetraphosphate adenylohydrolase, EC 3.6.1.17
   H2O + P1,P4-bis(5-adenosyl)-tetraphosphate => AMP + ATP + 2 H+  (cytosol)
   Genes: V3C99_009208

99. (5-glutamyl)-peptide:amino-acid 5-glutamyltransferase, EC 2.3.2.2
   gamma-glutamyl-beta-cyanoalanine + H2O => glutamate + H+ + L-3-cyanoalanine  (extracellular)
   Genes: V3C99_005104
   Evidence: PMID 1968061

100. gamma-glutamyl-beta-aminopropiononitrile amidohydrolase, EC 2.3.2.2
   glutamate + 2 H+ + L-3-cyanoalanine => CO2 + gamma-glutamyl-3-aminopropiononitrile + H2O  (extracellular)
   Genes: V3C99_005104
   Evidence: PMID 1968061

101. MAR09573, EC 2.4.1.17
   4-hydroxy-all-trans-retinyl-acetate + UDP-glucuronate => H+ + rac-4-hydroxy-4-O-(beta-D-glucuronide)-all-trans-retinyl-acetate + UDP  (cytosol)
   Genes: V3C99_007068 or V3C99_007069 or V3C99_007540 or V3C99_012650 or V3C99_012940 or V3C99_012941
   Evidence: PMID 10702251

102. MAR09574, EC 2.4.1.17
   4-hydroxy-all-trans-retinyl-acetate + UDP-glucuronate => H+ + rac-4-hydroxy-4-O-(beta-D-glucuronide)-all-trans-retinyl-acetate + UDP  (endoplasmic reticulum)
   Genes: V3C99_007068 or V3C99_007069 or V3C99_007540 or V3C99_012650 or V3C99_012940 or V3C99_012941
   Evidence: PMID 10702251

103. 5-methyltetrahydropteroyltri-L-glutamate:L-selenohomocysteine Se-methyltransferase, EC 2.1.1.13
   5-methyltetrahydropteroyltri-L-glutamate + selenohomocysteine => selenomethionine + tetrahydropteroyltri-L-glutamate  (cytosol)
   Genes: V3C99_010919

104. Formation of Alanylalanine, EC 6.3.2.4
   ATP + 2 D-alanine => ADP + H+ + Pi + D-alanyl-D-alanine  (cytosol)

105. Hydrolysis of Alanylalanine
   H2O + D-alanyl-D-alanine <=> 2 alanine  (cytosol)
   Genes: V3C99_015651 or V3C99_017660
   Evidence: PMID 6993048, 4652039, 4919261, 20178671, 12473676

106. glutathione:insulin oxidoreductase, EC 5.3.4.1
   2 GSH + insulin-(SS) => GSSG + Insulin-(SH)2  (cytosol)
   Genes: V3C99_002761 or V3C99_004363 or V3C99_005783 or V3C99_017203

107. MAR20013, EC 1.1.99.24
   AKG + (S)-3-hydroxybutanoate => acetoacetate + (R)-2-hydroxyglutarate  (mitochondria)
   Genes: V3C99_016776

108. MAR20044, EC 1.1.1.284
   hydroxymethylglutathione + NADP+ => formylglutathione + H+ + NADPH  (cytosol)
   Genes: V3C99_015227

109. MAR20099, EC 3.1.1.106
   H2O + 2-O-acetyl-ADP-D-ribose => H+ + acetate + ADP-ribose  (nucleus)
   Genes: V3C99_014358

110. MAR20100
   H2O + alpha-NAD(+) => H+ + ADP-ribose + nicotinamide  (nucleus)
   Genes: V3C99_014358

111. MAR20101, EC 3.1.1.106
   H2O + 3-O-acetyl-ADP-D-ribose => H+ + acetate + ADP-ribose  (nucleus)
   Genes: V3C99_014358

112. ATP:phosphorylase-b phosphotransferase, EC 2.7.11.19
   2 [phosphorylase B] + 4 ATP => [phosphorylase A] + 4 ADP  (cytosol)
   Genes: (V3C99_000306 and V3C99_008856) or V3C99_000306 or V3C99_016974

113. [Phosphorylase a] phosphohydrolase, EC 3.1.3.17
   [phosphorylase A] + 4 H2O => 2 [phosphorylase B] + 4 H+ + 4 Pi  (cytosol)

114. Vitamin K:oxidized-dithiothreitol oxidoreductase, EC 1.1.4.1
   H2O + oxidized dithiothreitol + vitamin K => dithiothreitol + vitamin K epoxide  (cytosol)
   Genes: V3C99_002559 or V3C99_002562

115. MAR09540, EC 4.4.1.16
   dithiothreitol + selenocysteine => alanine + H+ + oxidized dithiothreitol + selenide  (cytosol)
   Genes: V3C99_011220

Subsystem: Isolated